Heavner2012 - Metabolic Network of S.cerevisiae (BioModels MODEL1209060000): Reactions with no subsystem (part 3 of 6)
Organism: Saccharomyces cerevisiae
1041 reactions and 693 genes.

367. tyrosyl-tRNA synthetase
   ATP + L-tyrosine + tRNA(Tyr), cytoplasmic <-> AMP + diphosphate + Tyr-tRNA(Tyr)  (cytoplasm)
   Genes: TYS1

368. lysyl-tRNA synthetase
   ATP + L-lysine + tRNA(Lys), cytoplasmic <-> AMP + diphosphate + Lys-tRNA(Lys)  (cytoplasm)
   Genes: KRS1

369. histidinol-phosphatase
   H2O + L-histidinol phosphate <-> L-histidinol + phosphate  (cytoplasm)
   Genes: HIS2

370. histidinol dehydrogenase
   H2O + L-histidinol + 2 NAD <-> 3 H+ + L-histidine + 2 NADH  (cytoplasm)
   Genes: HIS4

371. Histidyl-tRNA synthetase
   ATP + L-histidine + tRNA(His), cytoplasmic <-> AMP + diphosphate + His-tRNA(His)  (cytoplasm)
   Genes: HTS1

372. hnRNP arginine N-methyltransferase
   L-histidine + S-adenosyl-L-methionine <-> H+ + N(pros)-methyl-L-histidine + S-adenosyl-L-homocysteine  (cytoplasm)
   Genes: HMT1

373. diphthine synthase
   2-(3-amino-3-carboxypropyl)-L-histidine + S-adenosyl-L-methionine <-> 2-[3-carboxy-3-(methylammonio)propyl]-L-histidine + H+ + S-adenosyl-L-homocysteine  (cytoplasm)
   Genes: DPH5

374. nicotinamide N-methyltransferase
   nicotinamide + S-adenosyl-L-methionine <-> 1-methylnicotinamide + S-adenosyl-L-homocysteine  (cytoplasm)
   Genes: NNT1

375. S-adenosyl-methionine delta-24-sterol-c-methyltransferase
   S-adenosyl-L-methionine + zymosterol <-> fecosterol + H+ + S-adenosyl-L-homocysteine  (cytoplasm)
   Genes: ERG6

376. C-8 sterol isomerase
   fecosterol <-> episterol  (cytoplasm)
   Genes: ERG2

377. trans-aconitate 3-methyltransferase
   S-adenosyl-L-methionine + trans-aconitate(3-) <-> (2E)-3-(methoxycarbonyl)pent-2-enedioic acid + S-adenosyl-L-homocysteine  (cytoplasm)
   Genes: TMT1

378. uroporphyrinogen methyltransferase
   2 S-adenosyl-L-methionine + uroporphyrinogen III <-> H+ + precorrin-2 + 2 S-adenosyl-L-homocysteine  (cytoplasm)
   Genes: MET1

379. phosphoserine phosphatase (L-serine)
   3-phospho-serine + H2O <-> L-serine + phosphate  (cytoplasm)
   Genes: SER2

380. seryl-tRNA synthetase
   ATP + L-serine + tRNA(Ser), cytoplasmic <-> AMP + diphosphate + Ser-tRNA(Ser)  (cytoplasm)
   Genes: SES1 or DIA4

381. phosphoglycerate mutase
   3-phosphoglycerate <-> 2-phospho-D-glyceric acid  (cytoplasm)
   Genes: GPM1

382. enolase
   2-phospho-D-glyceric acid <-> H2O + phosphoenolpyruvate  (cytoplasm)
   Genes: ENO1 or ENO2

383. pyruvate kinase
   ADP + H+ + phosphoenolpyruvate <-> ATP + pyruvate  (cytoplasm)
   Genes: CDC19 or PYK2

384. phosphofructokinase (s7p)
   ATP + sedoheptulose 7-phosphate <-> ADP + H+ + sedoheptulose 1,7-bisphosphate  (cytoplasm)
   Genes: PFK1 and PFK2

385. yUMP synthetase
   ribose-5-phosphate + uracil <-> H2O + pseudouridine 5'-phosphate  (cytoplasm)
   Genes: DEG1 or PUS2 or PUS4 or PUS1

386. fatty-acid--CoA ligase (octadecanoate)
   ATP + CoA + stearate <-> AMP + diphosphate + stearoyl-CoA  (cytoplasm)
   Genes: FAA3 or FAA4 or FAA1

387. fatty-acid--CoA ligase (hexadecanoate)
   ATP + CoA + palmitate <-> AMP + diphosphate + palmitoyl-CoA  (cytoplasm)
   Genes: FAA3 or FAA4 or FAA1

388. palmitoyl transferase
   palmitoyl-CoA + protein with dicysteine at C-terminal <-> CoA + palmitoylated protein  (cytoplasm)
   Genes: AKR1

389. palmitoyl transferase for SNarE YAL014C
   palmitoyl-CoA + SYN8 <-> palmitoylated YAL014C  (cytoplasm)
   Genes: SWF1

390. palmitoyl transferase for SNarE YAL030W
   palmitoyl-CoA + SNC1 <-> palmitoylated YAL030W  (cytoplasm)
   Genes: SWF1

391. palmitoyl transferase for SNarE YDR468C
   palmitoyl-CoA + TLG1 <-> palmitoylated YDR468C  (cytoplasm)
   Genes: SWF1

392. palmitoylation of chs3p
   palmitoyl-CoA + CHS3 <-> palmitoylated YBR023C  (cytoplasm)
   Genes: PFA4

393. glycylpeptide N-tetradecanoyltransferase
   glycylpeptide + myristoyl-CoA <-> CoA + H+ + N-tetradecanoylglycylpeptide  (cytoplasm)
   Genes: NMT1

394. fatty-acyl-ACP hydrolase
   cis-vaccenoyl-ACP + H2O <-> H+ + oleate + acyl-carrier protein  (cytoplasm)
   Genes: FAS1 and FAS2

395. fatty-acyl-ACP hydrolase
   H2O + palmitoyl-ACP <-> H+ + palmitate + acyl-carrier protein  (cytoplasm)
   Genes: FAS1 and FAS2

396. fatty-acyl-ACP hydrolase
   cis-palmitoleoyl-ACP + H2O <-> H+ + palmitoleate + acyl-carrier protein  (cytoplasm)
   Genes: FAS1 and FAS2

397. fatty-acyl-ACP hydrolase
   H2O + stearoyl-ACP <-> H+ + stearate + acyl-carrier protein  (cytoplasm)
   Genes: FAS1 and FAS2

398. fatty-acyl-ACP hydrolase
   H2O + octadec-9-ynoyl-ACP <-> H+ + linoleic acid + acyl-carrier protein  (cytoplasm)
   Genes: FAS1 and FAS2

399. fatty-acid--CoA ligase (octadecynoate)
   ATP + CoA + linoleic acid <-> AMP + diphosphate + octadec-9-ynoyl-CoA  (cytoplasm)
   Genes: FAA3 or FAA4 or FAA1

400. malonyl-CoA-ACP transacylase
   malonyl-CoA + acyl-carrier protein <-> carboxyacetyl-ACP + CoA  (cytoplasm)
   Genes: FAS1 and FAS2

401. GTP cyclohydrolase I
   GTP + H2O <-> 7,8-dihydroneopterin 3'-triphosphate + formate + H+  (cytoplasm)
   Genes: FOL2

402. alkaline phosphatase (dihydroneopterin)
   7,8-dihydroneopterin 3'-triphosphate + 3 H2O <-> 7,8-dihydroneopterin + 2 H+ + 3 phosphate  (cytoplasm)
   Genes: PHO8

403. dihydroneopterin monophosphate dephosphorylase
   7,8-dihydroneopterin 3'-phosphate + H2O <-> 7,8-dihydroneopterin + phosphate  (cytoplasm)
   Genes: GET3

404. GTP cyclohydrolase II
   GTP + 3 H2O <-> 2,5-diamino-4-hydroxy-6-(5-phosphoribosylamino)pyrimidine + diphosphate + formate + 2 H+  (cytoplasm)
   Genes: RIB1

405. N-formyl-L-kynurenine amidohydrolase
   H2O + N-formyl-L-kynurenine <-> formate + H+ + L-kynurenine  (cytoplasm)
   Genes: BNA3

406. isopentenyl-diphosphate D-isomerase
   isopentenyl diphosphate <-> prenyl diphosphate  (cytoplasm)
   Genes: IDI1

407. nucleoside diphosphatase
   CDP + H2O <-> CMP + H+ + phosphate  (cytoplasm)
   Genes: YND1

408. nucleoside diphosphate kinase
   ATP + CDP <-> ADP + CTP  (cytoplasm)
   Genes: YNK1

409. nucleoside triphosphatase
   CTP + H2O <-> CDP + H+ + phosphate  (cytoplasm)
   Genes: YND1

410. phosphoethanolamine cytidyltransferase
   CTP + H+ + O-phosphoethanolamine <-> CDP-ethanolamine + diphosphate  (cytoplasm)
   Genes: ECT1

411. choline/ethanolaminephosphotransferase
   CDP-ethanolamine + diglyceride <-> CMP + H+ + phosphatidylethanolamine  (cytoplasm)
   Genes: EPT1

412. threonyl-tRNA synthetase
   ATP + L-threonine + tRNA(Thr), cytoplasmic <-> AMP + diphosphate + Thr-tRNA(Thr)  (cytoplasm)
   Genes: THS1

413. Aspartyl-tRNA synthetase
   ATP + L-aspartate + tRNA(Asp), cytoplasmic <-> AMP + Asp-tRNA(Asp) + diphosphate  (cytoplasm)
   Genes: DPS1

414. arginase
   H2O + L-arginine <-> ornithine + urea  (cytoplasm)
   Genes: CAR1

415. ornithine decarboxylase
   H+ + ornithine <-> CO2 + putrescine  (cytoplasm)
   Genes: SPE1

416. spermidine synthase
   putrescine + S-adenosylmethioninamine <-> 5'-S-methyl-5'-thioadenosine + H+ + spermidine  (cytoplasm)
   Genes: SPE3

417. 5'-methylthioadenosine phosphorylase
   5'-S-methyl-5'-thioadenosine + phosphate <-> adenine + S-methyl-5-thio-alpha-D-ribose 1-phosphate  (cytoplasm)
   Genes: MEU1

418. adenine deaminase
   adenine + H+ + H2O <-> ammonium + hypoxanthine  (cytoplasm)
   Genes: AAH1

419. hypoxanthine phosphoribosyltransferase (Hypoxanthine)
   hypoxanthine + PRPP <-> diphosphate + IMP  (cytoplasm)
   Genes: HPT1

420. IMP dehydrogenase
   H2O + IMP + NAD <-> H+ + NADH + xanthosine-5-phosphate  (cytoplasm)
   Genes: IMD2 or IMD3 or IMD4

421. xanthine phosphoribosyltransferase
   9H-xanthine + PRPP <-> diphosphate + xanthosine-5-phosphate  (cytoplasm)
   Genes: XPT1

422. nucleoside diphosphatase
   H2O + IDP <-> H+ + IMP + phosphate  (cytoplasm)
   Genes: YND1

423. purine-nucleoside phosphorylase (deoxyinosine)
   2'-deoxyinosine + phosphate <-> 2-deoxy-D-ribofuranose 1-phosphate + hypoxanthine  (cytoplasm)
   Genes: PNP1

424. deoxyuridine phosphorylase
   2'-deoxyuridine + phosphate <-> 2-deoxy-D-ribofuranose 1-phosphate + uracil  (cytoplasm)
   Genes: PNP1

425. purine-nucleoside phosphorylase (deoxyadenosine)
   2'-deoxyadenosine + phosphate <-> 2-deoxy-D-ribofuranose 1-phosphate + adenine  (cytoplasm)
   Genes: PNP1

426. purine-nucleoside phosphorylase (deoxyguanosine)
   2'-deoxyguanosine + phosphate <-> 2-deoxy-D-ribofuranose 1-phosphate + guanine  (cytoplasm)
   Genes: PNP1

427. thymidine phosphorylase
   phosphate + thymidine <-> 2-deoxy-D-ribofuranose 1-phosphate + thymine  (cytoplasm)
   Genes: PNP1

428. gnnuc
   guanosine + H2O <-> D-ribose + guanine  (cytoplasm)
   Genes: URH1

429. adenosine hydrolase
   adenosine + H2O <-> adenine + D-ribose  (cytoplasm)
   Genes: URH1

430. purine-nucleoside phosphorylase (adenosine)
   adenosine + phosphate <-> adenine + alpha-D-ribose 1-phosphate  (cytoplasm)
   Genes: PNP1

431. purine-nucleoside phosphorylase
   nicotinamide ribose + phosphate <-> alpha-D-ribose 1-phosphate + H+ + nicotinamide  (cytoplasm)
   Genes: URH1 and MEU1 and PNP1

432. purine-nucleoside phosphorylase (Guanosine)
   guanosine + phosphate <-> alpha-D-ribose 1-phosphate + guanine  (cytoplasm)
   Genes: PNP1

433. purine-nucleoside phosphorylase (Xanthosine)
   phosphate + xanthosine <-> 9H-xanthine + alpha-D-ribose 1-phosphate  (cytoplasm)
   Genes: PNP1

434. guanine deaminase
   guanine + H+ + H2O <-> 9H-xanthine + ammonium  (cytoplasm)
   Genes: GUD1

435. nicotinamidase
   H2O + nicotinamide <-> ammonium + nicotinate  (cytoplasm)
   Genes: PNC1

436. NAPRtase
   H+ + nicotinate + PRPP <-> diphosphate + nicotinic acid D-ribonucleotide  (cytoplasm)
   Genes: NPT1

437. nicotinate-nucleotide adenylyltransferase
   ATP + H+ + nicotinic acid D-ribonucleotide <-> deamido-NAD(+) + diphosphate  (cytoplasm)
   Genes: NMA2 or NMA1

438. NAD synthase (nh3)
   ammonium + ATP + deamido-NAD(+) <-> AMP + diphosphate + H+ + NAD  (cytoplasm)
   Genes: QNS1

439. nicotinate-nucleotide diphosphorylase (carboxylating)
   2 H+ + PRPP + quinolinate(2-) <-> CO2 + diphosphate + nicotinic acid D-ribonucleotide  (cytoplasm)
   Genes: BNA6

440. cytosine deaminase
   cytosine + H+ + H2O <-> ammonium + uracil  (cytoplasm)
   Genes: FCY1

441. uracil phosphoribosyltransferase
   PRPP + uracil <-> diphosphate + UMP  (cytoplasm)
   Genes: FUR1

442. 5'-nucleotidase (UMP)
   H2O + UMP <-> phosphate + uridine  (cytoplasm)
   Genes: SDT1

443. cytidine deaminase
   cytidine + H+ + H2O <-> ammonium + uridine  (cytoplasm)
   Genes: CDD1

444. uridine kinase (ATP:uridine)
   ATP + uridine <-> ADP + H+ + UMP  (cytoplasm)
   Genes: URK1

445. nucleoside diphosphatase
   H2O + UDP <-> H+ + phosphate + UMP  (cytoplasm)
   Genes: YND1

446. orotidine-5'-phosphate decarboxylase
   H+ + orotidine 5'-(dihydrogen phosphate) <-> CO2 + UMP  (cytoplasm)
   Genes: URA3

447. UMP kinase
   ATP + UMP <-> ADP + UDP  (cytoplasm)
   Genes: URA6

448. uridine kinase (GTP:uridine)
   GTP + uridine <-> GDP + H+ + UMP  (cytoplasm)
   Genes: URK1

449. 5-methylthioribose-1-phosphate isomerase
   S-methyl-5-thio-alpha-D-ribose 1-phosphate <-> S-methyl-5-thio-D-ribulose 1-phosphate  (cytoplasm)
   Evidence: PMID 14506228

450. 5-methylthio-5-deoxy-D-ribulose 1-phosphate dehydratase
   S-methyl-5-thio-D-ribulose 1-phosphate <-> 5-(methylsulfanyl)-2,3-dioxopentyl phosphate + H2O  (cytoplasm)
   Evidence: PMID 14506228

451. spermine synthase
   S-adenosylmethioninamine + spermidine <-> 5'-S-methyl-5'-thioadenosine + H+ + spermine  (cytoplasm)
   Genes: SPE4

452. poylamine oxidase
   H2O + oxygen + spermine <-> 3-aminopropanal + hydrogen peroxide + spermidine  (cytoplasm)
   Genes: FMS1

453. aldehyde dehydrogenase (3-aminopropanal, NAD)
   3-aminopropanal + H2O + NAD <-> beta-alanine + 2 H+ + NADH  (cytoplasm)
   Genes: ALD3 or ALD2

454. polyamine oxidase
   H2O + N(1)-acetylspermidine + oxygen <-> 3-aminopropanal + hydrogen peroxide + N-acetylputrescine  (cytoplasm)
   Genes: FMS1

455. poylamine oxidase
   H2O + N(1)-acetylspermine + oxygen <-> 3-aminopropanal + hydrogen peroxide + N(1)-acetylspermidine  (cytoplasm)
   Genes: FMS1

456. allantoate amidinohydrolase
   allantoate + H2O <-> urea + ureidoglycolic acid  (cytoplasm)
   Genes: DAL2

457. urea carboxylase
   ATP + bicarbonate + urea <-> ADP + H+ + phosphate + urea-1-carboxylic acid  (cytoplasm)
   Genes: DUR12

458. allophanate hydrolase
   3 H+ + H2O + urea-1-carboxylic acid <-> 2 ammonium + 2 CO2  (cytoplasm)
   Genes: DUR12

459. arginyl-tRNA synthetase
   ATP + L-arginine + tRNA(Arg), cytoplasmic <-> AMP + Arg-tRNA(Arg) + diphosphate  (cytoplasm)
   Genes: YDR341C

460. imidazoleglycerol-phosphate dehydratase
   D-erythro-1-(imidazol-4-yl)glycerol 3-phosphate <-> 3-(imidazol-4-yl)-2-oxopropyl dihydrogen phosphate + H2O  (cytoplasm)
   Genes: HIS3

461. adenosine kinase
   adenosine + ATP <-> ADP + AMP + H+  (cytoplasm)
   Genes: ADO1

462. adenosylmethionine decarboxylase
   H+ + S-adenosyl-L-methionine <-> CO2 + S-adenosylmethioninamine  (cytoplasm)
   Genes: SPE2

463. methionyl-tRNA synthetase
   ATP + L-methionine + tRNA(Met), cytoplasmic <-> AMP + diphosphate + Met-tRNA(Met)  (cytoplasm)
   Genes: MES1

464. L-tryptophan:oxygen 2,3-oxidoreductase (decyclizing)
   L-tryptophan + oxygen <-> N-formyl-L-kynurenine  (cytoplasm)
   Genes: BNA2

465. tryptophanyl-tRNA synthetase
   ATP + L-tryptophan + tRNA(Trp), cytoplasmic <-> AMP + diphosphate + Trp-tRNA(Trp)  (cytoplasm)
   Genes: WRS1

466. 2-deoxy-D-arabino-heptulosonate 7-phosphate synthetase
   D-erythrose 4-phosphate(2-) + H2O + phosphoenolpyruvate <-> 7-phospho-2-dehydro-3-deoxy-D-arabino-heptonic acid + phosphate  (mitochondrion)
   Genes: ARO3

467. 2-methylcitrate dehydratase
   homocitrate(3-) <-> but-1-ene-1,2,4-tricarboxylic acid + H2O  (mitochondrion)
   Genes: LYS4

468. homoacontinate hydratase
   but-1-ene-1,2,4-tricarboxylic acid + H2O <-> homoisocitrate(3-)  (mitochondrion)
   Genes: LYS4

469. homoisocitrate dehydrogenase
   homoisocitrate(3-) + NAD <-> 2-oxaloglutaric acid + H+ + NADH  (mitochondrion)
   Genes: LYS12

470. 2-oxo-4-methyl-3-carboxypentanoate decarboxylation
   (2S)-2-isopropyl-3-oxosuccinate(2-) + H+ <-> 4-methyl-2-oxopentanoate + CO2  (mitochondrion)
   Genes: BAT1

471. leucine transaminase
   2-oxoglutarate + L-leucine <-> 4-methyl-2-oxopentanoate + L-glutamate  (mitochondrion)
   Genes: BAT1

472. 1-pyrroline-5-carboxylate dehydrogenase
   1-pyrroline-5-carboxylate + 2 H2O + NAD <-> H+ + L-glutamate + NADH  (mitochondrion)
   Evidence: PMID 387737

473. acteylornithine transaminase
   2-acetamido-5-oxopentanoate + L-glutamate <-> 2-oxoglutarate + N(2)-acetyl-L-ornithine  (mitochondrion)
   Genes: ARG8

474. aspartate transaminase
   2-oxoglutarate + L-aspartate <-> L-glutamate + oxaloacetate(2-)  (mitochondrion)
   Genes: AAT1

475. D1-pyrroline-5-carboxylate dehydrogenase
   H2O + L-glutamic 5-semialdehyde + NADP(+) <-> 2 H+ + L-glutamate + NADPH  (mitochondrion)
   Genes: PUT2

476. glutamyl-tRNA synthetase
   ATP + L-glutamate + tRNA(Glu), mitchondrial <-> AMP + diphosphate + Glu-tRNA(Glu)  (mitochondrion)
   Genes: MSE1

477. isoleucine transaminase
   2-oxoglutarate + L-isoleucine <-> (S)-3-methyl-2-oxopentanoate + L-glutamate  (mitochondrion)
   Genes: BAT1

478. dihydroxy-acid dehydratase (2,3-dihydroxy-3-methylpentanoate)
   (2R,3R)-2,3-dihydroxy-3-methylpentanoate <-> (S)-3-methyl-2-oxopentanoate + H2O  (mitochondrion)
   Genes: ILV3

479. L-alanine transaminase
   2-oxoglutarate + L-alanine <-> L-glutamate + pyruvate  (mitochondrion)
   Genes: ALT1

480. L-erythro-4-hydroxyglutamate:2-oxoglutarate aminotransferase
   2-oxoglutarate + erythro-4-hydroxy-L-glutamic acid <-> 4-hydroxy-2-oxoglutarate(2-) + L-glutamate  (mitochondrion)
   Genes: AAT1

481. N-acteylglutamate synthase
   acetyl-CoA + L-glutamate <-> CoA + H+ + N-acetyl-L-glutamate(2-)  (mitochondrion)
   Genes: ARG2 or ARG7

482. acetylglutamate kinase
   ATP + N-acetyl-L-glutamate(2-) <-> ADP + N-acetyl-L-gamma-glutamyl phosphate  (mitochondrion)
   Genes: ARG56

483. N-acetyl-g-glutamyl-phosphate reductase
   H+ + N-acetyl-L-gamma-glutamyl phosphate + NADPH <-> 2-acetamido-5-oxopentanoate + NADP(+) + phosphate  (mitochondrion)
   Genes: ARG56

484. acetohydroxy acid isomeroreductase
   2-acetyllactic acid + H+ + NADPH <-> (R)-2,3-dihydroxy-3-methylbutanoate + NADP(+)  (mitochondrion)
   Genes: ILV5

485. dihydroxy-acid dehydratase (2,3-dihydroxy-3-methylbutanoate)
   (R)-2,3-dihydroxy-3-methylbutanoate <-> 3-methyl-2-oxobutanoate + H2O  (mitochondrion)
   Genes: ILV3

486. 2-isopropylmalate synthase
   3-methyl-2-oxobutanoate + acetyl-CoA + H2O <-> 2-isopropylmalate + CoA + H+  (mitochondrion)
   Genes: LEU4

487. 3-methyl-2-oxobutanoate hydroxymethyltransferase
   3-methyl-2-oxobutanoate + 5,10-methylenetetrahydrofolate(2-) + H2O <-> 2-dehydropantoate + THF  (mitochondrion)
   Genes: ECM31

488. dihydrofolate reductase
   dihydrofolic acid + H+ + NADPH <-> NADP(+) + THF  (mitochondrion)
   Genes: DFR1

489. aldehyde dehydrogenase (acetylaldehyde, NADP)
   acetaldehyde + H2O + NADP(+) <-> acetate + 2 H+ + NADPH  (mitochondrion)
   Genes: ALD5 or ALD4

490. acetyl-CoA hydrolase
   acetyl-CoA + H2O <-> acetate + CoA + H+  (mitochondrion)
   Genes: ACH1

491. acetyl-CoA synthetase
   acetate + ATP + CoA <-> acetyl-CoA + AMP + diphosphate  (mitochondrion)
   Genes: ACS1

492. 4-hydroxybenzoyl-CoA formation
   4-coumaroyl-CoA + CoA + H2O + NAD <-> 4-hydroxybenzoyl-CoA + acetyl-CoA + H+ + NADH  (mitochondrion)
   Evidence: PMID 11583838

493. 4-hydroxybenzoate formation
   4-hydroxybenzoyl-CoA + H2O <-> 4-hydroxybenzoate + CoA + H+  (mitochondrion)
   Evidence: PMID 11583838

494. hydroxybenzoate octaprenyltransferase
   4-hydroxybenzoate + hexaprenyl diphosphate <-> 3-hexaprenyl-4-hydroxybenzoic acid + diphosphate  (mitochondrion)
   Genes: COQ2

495. acetyl-CoA ACP transacylase
   acetyl-CoA + acyl-carrier protein <-> acetyl-ACP + CoA  (mitochondrion)
   Genes: ETR1 and CEM1 and HTD2 and OAR1 and ACP1 and MCT1

496. fatty acyl-ACP synthase (n-C8:0ACP), lumped reaction
   acetyl-ACP + 3 carboxyacetyl-ACP + 9 H+ + 6 NADPH <-> 3 CO2 + 3 H2O + 6 NADP(+) + octanoyl-ACP + 3 acyl-carrier protein  (mitochondrion)
   Genes: ETR1 and CEM1 and HTD2 and OAR1 and ACP1 and MCT1

497. aldehyde dehydrogenase (indole-3-acetaldehyde, NADP)
   H2O + indol-3-ylacetaldehyde + NADP(+) <-> 2 H+ + indole-3-acetate + NADPH  (mitochondrion)
   Genes: ALD5 or ALD4

498. aldehyde dehydrogenase (indole-3-acetaldehyde, NAD)
   H2O + indol-3-ylacetaldehyde + NAD <-> 2 H+ + indole-3-acetate + NADH  (mitochondrion)
   Genes: ALD4

499. fatty-acyl-ACP synthase (n-C10:0ACP)
   carboxyacetyl-ACP + 3 H+ + 2 NADPH + octanoyl-ACP <-> CO2 + decanoyl-ACP + H2O + 2 NADP(+) + acyl-carrier protein  (mitochondrion)
   Genes: ETR1 and CEM1 and HTD2 and OAR1 and ACP1 and MCT1

500. fatty-acyl-ACP synthase (n-C12:0ACP)
   carboxyacetyl-ACP + decanoyl-ACP + 3 H+ + 2 NADPH <-> CO2 + H2O + lauroyl-ACP + 2 NADP(+) + acyl-carrier protein  (mitochondrion)
   Genes: ETR1 and CEM1 and HTD2 and OAR1 and ACP1 and MCT1

501. fatty-acyl-ACP synthase (n-C14:0ACP)
   carboxyacetyl-ACP + 3 H+ + lauroyl-ACP + 2 NADPH <-> CO2 + H2O + myristoyl-ACP + 2 NADP(+) + acyl-carrier protein  (mitochondrion)
   Genes: ETR1 and CEM1 and HTD2 and OAR1 and ACP1 and MCT1

502. fatty-acyl-ACP synthase (n-C16:0ACP)
   carboxyacetyl-ACP + 3 H+ + myristoyl-ACP + 2 NADPH <-> CO2 + H2O + 2 NADP(+) + palmitoyl-ACP + acyl-carrier protein  (mitochondrion)
   Genes: ETR1 and CEM1 and HTD2 and OAR1 and ACP1 and MCT1

503. fatty-acyl-ACP synthase (n-C14:1ACP)
   carboxyacetyl-ACP + 4 H+ + lauroyl-ACP + 3 NADPH + oxygen <-> (Z)-tetradec-7-enoyl-ACP + CO2 + 3 H2O + 3 NADP(+) + acyl-carrier protein  (mitochondrion)
   Genes: ETR1 and CEM1 and HTD2 and OAR1 and ACP1 and MCT1

504. fatty-acyl-ACP synthase (n-C16:1ACP)
   carboxyacetyl-ACP + 4 H+ + myristoyl-ACP + 3 NADPH + oxygen <-> CO2 + cis-palmitoleoyl-ACP + 3 H2O + 3 NADP(+) + acyl-carrier protein  (mitochondrion)
   Genes: ETR1 and CEM1 and HTD2 and OAR1 and ACP1 and MCT1

505. fatty-acyl-ACP synthase (n-C18:0ACP)
   carboxyacetyl-ACP + 3 H+ + 2 NADPH + palmitoyl-ACP <-> CO2 + H2O + 2 NADP(+) + stearoyl-ACP + acyl-carrier protein  (mitochondrion)
   Genes: ETR1 and CEM1 and HTD2 and OAR1 and ACP1 and MCT1

506. fatty-acyl-ACP synthase (n-C18:1ACP)
   carboxyacetyl-ACP + 4 H+ + 3 NADPH + oxygen + palmitoyl-ACP <-> CO2 + cis-vaccenoyl-ACP + 3 H2O + 3 NADP(+) + acyl-carrier protein  (mitochondrion)
   Genes: ETR1 and CEM1 and HTD2 and OAR1 and ACP1 and MCT1

507. fatty-acyl-ACP synthase (n-C18:2ACP)
   carboxyacetyl-ACP + 5 H+ + 4 NADPH + 2 oxygen + palmitoyl-ACP <-> CO2 + 5 H2O + 4 NADP(+) + octadec-9-ynoyl-ACP + acyl-carrier protein  (mitochondrion)
   Genes: ETR1 and CEM1 and HTD2 and OAR1 and ACP1 and MCT1

508. glutathione oxidoreductase
   glutathione disulfide + H+ + NADPH <-> 2 glutathione + NADP(+)  (mitochondrion)
   Genes: GRX5 and GLR1

509. glutathione peroxidase, mitochondria
   2 glutathione + hydrogen peroxide <-> glutathione disulfide + 2 H2O  (mitochondrion)
   Genes: GRX5

510. hydroxyacylglutathione hydrolase
   (R)-S-lactoylglutathione + H2O <-> (R)-lactate + glutathione + H+  (mitochondrion)
   Genes: GLO4

511. (R)-lactate:ferricytochrome-c 2-oxidoreductase
   (R)-lactate + 2 ferricytochrome c <-> 2 ferrocytochrome c + pyruvate  (mitochondrion)
   Genes: (DLD2 and CYC7) or (DLD2 and CYC1)

512. ferrocytochrome-c:hydrogen-peroxide oxidoreductase
   2 ferrocytochrome c + hydrogen peroxide <-> 2 ferricytochrome c + 2 H2O  (mitochondrion)
   Genes: (CYC7 and CCP1) or (CYC1 and CCP1)

513. 2-aceto-2-hydroxybutanoate synthase
   2-oxobutanoate + H+ + pyruvate <-> (S)-2-acetyl-2-hydroxybutanoate + CO2  (mitochondrion)
   Genes: ILV6 and ILV2

514. ketol-acid reductoisomerase (2-aceto-2-hydroxybutanoate)
   (S)-2-acetyl-2-hydroxybutanoate + H+ + NADPH <-> (2R,3R)-2,3-dihydroxy-3-methylpentanoate + NADP(+)  (mitochondrion)
   Genes: ILV5

515. isocitrate dehydrogenase (NADP+)
   isocitrate(3-) + NADP(+) <-> 2-oxoglutarate + CO2 + H+ + NADPH  (mitochondrion)
   Genes: IDP1

516. isocitrate dehydrogenase (NAD+)
   isocitrate(3-) + NAD <-> 2-oxoglutarate + CO2 + NADH  (mitochondrion)
   Genes: IDH1 and IDH2

517. oxoglutarate dehydrogenase (lipoamide)
   2-oxoglutarate + H+ + lipoamide <-> CO2 + S(8)-succinyldihydrolipoamide  (mitochondrion)
   Genes: KGD2 and LPD1 and KGD1

518. oxoglutarate dehydrogenase (dihydrolipoamide S-succinyltransferase)
   CoA + S(8)-succinyldihydrolipoamide <-> dihydrolipoamide + succinyl-CoA  (mitochondrion)
   Genes: KGD2 and LPD1 and KGD1

519. glycine-cleavage complex (lipoamide)
   dihydrolipoamide + NAD <-> H+ + lipoamide + NADH  (mitochondrion)
   Genes: (GCV3 and GCV1 and LPD1 and GCV2) or (KGD2 and LPD1 and KGD1)

520. glycine-cleavage complex (lipoamide)
   H+ + L-glycine + lipoamide <-> CO2 + S(8)-aminomethyldihydrolipoamide  (mitochondrion)
   Genes: GCV3 and GCV1 and LPD1 and GCV2

521. glycine-cleavage system (lipoamide)
   S(8)-aminomethyldihydrolipoamide + THF <-> 5,10-methylenetetrahydrofolate(2-) + ammonium + dihydrolipoamide  (mitochondrion)
   Genes: GCV3 and GCV1 and LPD1 and GCV2

522. glycine cleavage system
   L-glycine + NAD + THF <-> 5,10-methylenetetrahydrofolate(2-) + ammonium + CO2 + NADH  (mitochondrion)
   Genes: GCV3 and GCV1 and LPD1 and GCV2

523. glycine hydroxymethyltransferase
   L-serine + THF <-> 5,10-methylenetetrahydrofolate(2-) + H2O + L-glycine  (mitochondrion)
   Genes: SHM1

524. glycine-cleavage complex (lipoylprotein)
   H+ + S(8)-aminomethyldihydrolipoylprotein + THF <-> 5,10-methylenetetrahydrofolate(2-) + ammonium + dihydrolipoylprotein  (mitochondrion)
   Genes: GCV3 and GCV1 and LPD1 and GCV2

525. methylenetetrahydrofolate dehydrogenase (NADP)
   5,10-methylenetetrahydrofolate(2-) + NADP(+) <-> 5,10-methenyl-THF + NADPH  (mitochondrion)
   Genes: MIS1

526. methenyltetrahydrifikate cyclohydrolase
   5,10-methenyl-THF + H2O <-> 10-formyl-THF + H+  (mitochondrion)
   Genes: MIS1

527. formate-tetrahydrofolate ligase
   ATP + formate + THF <-> 10-formyl-THF + ADP + phosphate  (mitochondrion)
   Genes: MIS1

528. methionyl-tRNA formyltransferase
   10-formyl-THF + Met-tRNA(Met) <-> fMet-tRNA(fMet) + H+ + THF  (mitochondrion)
   Genes: FMT1

529. tetrahydrofolate aminomethyltransferase
   5,10-methenyl-THF + H2O <-> 5-formyltetrahydrofolic acid + H+  (mitochondrion)
   Genes: GCV3 and PDB1 and GCV1 and PDA1 and GCV2

530. glycine-cleavage complex (lipoylprotein)
   dihydrolipoylprotein + NAD <-> H+ + lipoylprotein + NADH  (mitochondrion)
   Genes: GCV3 and GCV1 and LPD1 and GCV2

531. glycine-cleavage complex (lipoylprotein)
   H+ + L-glycine + lipoylprotein <-> CO2 + S(8)-aminomethyldihydrolipoylprotein  (mitochondrion)
   Genes: GCV3 and GCV1 and LPD1 and GCV2

532. 5-aminolevulinate synthase
   H+ + L-glycine + succinyl-CoA <-> 5-aminolevulinate + CO2 + CoA  (mitochondrion)
   Genes: HEM1

533. succinate-CoA ligase (ADP-forming)
   ADP + phosphate + succinyl-CoA <-> ATP + CoA + succinate  (mitochondrion)
   Genes: LSC2 and LSC1

534. fumarate reductase
   FADH2 + fumarate <-> FAD + succinate  (mitochondrion)
   Genes: OSM1 or (SDH4 and SDH9 and SDH3 and SDH2) or (SDH4 and SDH3 and SDH1 and SDH2)

535. fumarate reductase FMN
   FMNH2 + fumarate <-> FMN + succinate  (mitochondrion)
   Genes: OSM1

536. riboflavin kinase
   ATP + riboflavin <-> ADP + FMN + H+  (mitochondrion)
   Genes: FMN1

537. methylisocitrate lyase
   (2S,3R)-3-hydroxybutane-1,2,3-tricarboxylic acid <-> pyruvate + succinate  (mitochondrion)
   Genes: ICL2

538. acetolactate synthase
   H+ + 2 pyruvate <-> 2-acetyllactic acid + CO2  (mitochondrion)
   Genes: ILV6 and ILV2

539. malic enzyme (NAD)
   (S)-malate + NAD <-> CO2 + NADH + pyruvate  (mitochondrion)
   Genes: MAE1

540. malic enzyme (NADP)
   (S)-malate + NADP(+) <-> CO2 + NADPH + pyruvate  (mitochondrion)
   Genes: MAE1

541. pyruvate dehydrogenase
   CoA + NAD + pyruvate <-> acetyl-CoA + CO2 + NADH  (mitochondrion)
   Genes: PDB1 and PDA1 and LPD1 and PDX1 and LAT1

542. acetyl-CoA C-acetyltransferase
   2 acetyl-CoA <-> acetoacetyl-CoA + CoA  (mitochondrion)
   Genes: ERG10

543. hydroxymethylglutaryl CoA synthase
   acetoacetyl-CoA + acetyl-CoA + H2O <-> 3-hydroxy-3-methylglutaryl-CoA + CoA + H+  (mitochondrion)
   Genes: ERG13

544. acetyl-Coa carboxylase
   acetyl-CoA + ATP + bicarbonate <-> ADP + H+ + malonyl-CoA + phosphate  (mitochondrion)
   Genes: HFA1

545. malonyl-CoA-ACP transacylase
   malonyl-CoA + acyl-carrier protein <-> carboxyacetyl-ACP + CoA  (mitochondrion)
   Genes: ETR1 and CEM1 and HTD2 and OAR1 and ACP1 and MCT1